Effect of mitochondrial fusion on chondrogenic differentiation of cartilage progenitor/stem cells via Notch2 signal pathway
The effect of mitochondrial fusion on chondrogenic differentiation of cartilage progenitor/stem cells via Notch2 signal pathway. Safwat Adel Abdo Moqbel, et al. Stem Cell Res Ther. 2022;13:127. PMC8951683, F9

Schematic illustration of the proposed mechanisms for chondrogenic differentiation of CPSCs and the interaction of mitochondrial fusion with NOTCH2 signaling pathway

Possible Homo sapiens genes, matched automatically to the figure's text: CTNNB1, HES1, SOX9, ACAN, SMS
Possible Mus musculus genes, matched automatically to the figure's text: Notch2, Ctnnb1, Hes1, Sox9, Acan, Sms
